Pathway figure: One pathogenic pathway by which high glucose in diabetes and hypertension work through prosclerotic growth factors to dysregulate ECM turnover
Paper: Fibrosis in diabetes complications: Pathogenic mechanisms and circulating and urinary markers. Camelia R Ban, et al. Vasc Health Risk Manag. 2008 Jun;4(3):575-596. PMC2515418, F4
Automatic matches of the figure's words to Homo sapiens gene names (unchecked): SERPINE1, ERVK-8, ERVK-10, ERVK-9, ERVK-21, ERVK-18, ERVK-25, ERVK-24, ERVK-19, PLG

Caption: One pathogenic pathway by which high glucose in diabetes and hypertension work through prosclerotic growth factors to dysregulate ECM turnover. Both TGF-β and CTGF have been shown to induce TIMP-1 and PAI-1, resulting in reduced MMP and plasmin activity. This paradigm best applies to diabetic renal disease.
